Compound: Balfourodine
KEGG compound C10647
Also called: (+)-Balfourodine

[Properties]
* Formula: C16H19NO4
* Exact mass: 289.1314
* Mol weight: 289.33

[Classification]
* Phytochemical compounds > Alkaloids > Alkaloids derived from tryptophan and anthranilic acid > Quinoline alkaloids

[Cross-references]
* CAS: 484-61-7
* PubChem: 12830
* KNApSAcK: C00002140
* NIKKAJI: J12.826K
